Relations of Homo sapiens PRAMEF6 in Comparative Toxicogenomics Database, through Pathway Commons

PRAMEF6 is affected by all-trans-retinoic acid [PMID 33167477]; testosterone [PMID 33359661].